Pathway: pyridoxine 5'-phosphate biosynthesis
Organism: Rhodopseudomonas palustris (strain TIE-1)

Class: Cofactor biosynthesis

Sub-pathway: pyridoxine 5'-phosphate from D-erythrose 4-phosphate
Step 4 of 5: 4-hydroxythreonine-4-phosphate dehydrogenase, gene pdxA (Rpal_3475), UniProt B3Q9S3, EC 1.1.1.262
  4-(phosphooxy)-L-threonine + NAD(+) = 3-amino-2-oxopropyl phosphate + CO2 + NADH [RHEA:32275]
  Cofactors: Zn(2+), Mg(2+), Co(2+)
  Location: Cytoplasm
  Function: Catalyzes the NAD(P)-dependent oxidation of 4-(phosphooxy)-L-threonine (HTP) into 2-amino-3-oxo-4-(phosphooxy)butyric acid which spontaneously decarboxylates to form 3-amino-2-oxopropyl phosphate (AHAP).
  Evidence for the pathway: by sequence model
Step 5 of 5: Pyridoxine 5'-phosphate synthase, gene pdxJ (Rpal_2969), UniProt B3QJH1, EC 2.6.99.2
  3-amino-2-oxopropyl phosphate + 1-deoxy-D-xylulose 5-phosphate = pyridoxine 5'-phosphate + phosphate + 2 H2O + H(+) [RHEA:15265]
  Location: Cytoplasm
  Evidence for the pathway: by sequence model
